Ipo4: innate immunity interactions
Curated in InnateDB. Organism: Mus musculus.

- Eed interacts with Ipo4 (physical association). coimmunoprecipitation, stem cell, embryo, PMID 24457600; affinity chromatography technology, PMID 24457600